EC 5.3.1.4: L-arabinose isomerase (BRENDA) (part 3 of 7)
Reaction: L-arabinose = L-ribulose

Protein in Escherichia coli: temperature-sensitive mutant [Sa-Nogueira 1997, Pauley 1972, Patrick 1975, Wallace 1978, Deanda 1996, Banerjee 1995]; araA (P08202), araA (P58538), araA (Q8FL89) [Kim 2004]; studied in [Kawaguchi 2008, Kim 2008, Kim 2010b, Wang 2013, Zhan 2014]; araA (P08202) [Manjasetty 2006]
Reaction and mechanism in Escherichia coli: beta-L-arabinopyranose = L-ribulose (proton transfer mechanism) [Banerjee 1995]
Natural substrates and products in Escherichia coli: L-Arabinose -> ? (catalyzes the first step in catabolism of L-arabinose) [Wallace 1978]; L-Arabinose -> ? (enzyme of pentose pathway) [Deanda 1996]; D-galactose -> D-tagatose [Kim 2004]
Substrates and products in Escherichia coli: L-arabinose -> L-ribulose [Sa-Nogueira 1997, Pauley 1972, Patrick 1975, Wallace 1978, Deanda 1996, Banerjee 1995, Manjasetty 2006]; D-Fucose -> ? (slightly less than 10% of the activity on L-arabinose) [Patrick 1975]; D-Xylose -> ? (slightly less than 10% of the activity on L-arabinose) [Patrick 1975]; L-Fucose -> ? (slightly less than 10% of the activity on L-arabinose) [Patrick 1975]; D-galactose -> D-tagatose [Manjasetty 2006, Wang 2013]; D-galactose <=> D-tagatose [Kim 2008]; D-tagatose <=> D-galactose [Kim 2008]
Metals and ions in Escherichia coli: Co2+ (does not restore activity after dialysis with EDTA) [Patrick 1975]; Mn2+ (restores activity after dialysis against EDTA) [Patrick 1975]; Mn2+ (essential for catalysis, but also competitive inhibitor for L-arabinose) [Banerjee 1995]; Ca2+ (serves as catalyst) [Kim 2004]; Mn2+ (activates the enzyme) [Kim 2004]; Mn2+ (used in assay conditions) [Wang 2013]
Inhibitors (-) in Escherichia coli: L-arabitol [Patrick 1975]; ribitol [Patrick 1975]; Mn2+ (essential for catalysis, but also competitive inhibitor for L-arabinose) [Banerjee 1995]
KM in Escherichia coli: 60 mM for L-arabinose [Patrick 1975]; 11 mM for D-tagatose (pH 7.0, 37°C, purified enzyme) [Kim 2008]; 114 mM for D-tagatose (pH 7.0, 37°C, whole cells) [Kim 2008]; 256 mM for D-galactose (pH 7.0, 37°C, whole cells) [Kim 2008]; 365 mM for D-galactose (pH 7.0, 37°C, purified enzyme) [Kim 2008]
kcat in Escherichia coli: 0.06 s-1 for D-tagatose (pH 7.0, 37°C, purified enzyme) [Kim 2008]; 0.82 s-1 for D-tagatose (pH 7.0, 37°C, whole cells) [Kim 2008]; 1.02 s-1 for D-galactose (pH 7.0, 37°C, purified enzyme) [Kim 2008]; 4.21 s-1 for D-galactose (pH 7.0, 37°C, whole cells) [Kim 2008]
Variants in Escherichia coli: mutation results in a change in the structure of isomerase which causes thermolability [Pauley 1972]; G270D (the mutation causes a decrease in activity of more than 20% compared to the wild type enzyme) [Kim 2010b]; L282M (the mutation causes a decrease in activity of more than 20% compared to the wild type enzyme) [Kim 2010b]; R25C (the mutation causes a decrease in activity of more than 20% compared to the wild type enzyme) [Kim 2010b]; T451P (the enzyme shows 31% increased activity compared to the wild type enzyme) [Kim 2010b]; Y496C (the mutation causes a decrease in activity of more than 20% compared to the wild type enzyme) [Kim 2010b]; Q299K (mutant displays similar optimum conditions as beta-galactosidase) [Zhan 2014]
Subunits in Escherichia coli: hexamer (6 * 60000, sedimentation in the ultracentrifuge in presence of 8 M urea or pH 2 phosphate buffer) [Patrick 1975, Wallace 1978]; hexamer (the enzyme is seen in two distinctly different orientations: the first has three subunits visible, with a 3fold axis of symmetry, corresponding to a face-on view of two stacked, eclipsed trimers. The second orientation is rectangular in shape with 2fold symmetry, suggesting a side-one view of the stacked trimers) [Wallace 1978]; hexamer (alpha6) [Kim 2004]; hexamer (as revealed by the three domain crystal structure) [Manjasetty 2006]
Molecular weight in Escherichia coli: 60000 Da (6 * 60000, sedimentation in the ultracentrifuge in presence of 8 M urea or pH 2 phosphate buffer) [Patrick 1975, Wallace 1978]; 362000 Da (low speed equilibrium sedimentation) [Patrick 1975]; 60000 Da [Kim 2004]; 56040 Da [Manjasetty 2006]
pH optimum in Escherichia coli: 6-8 [Patrick 1975]; 7.5-8.5 [Kim 2004]; 6.5 (mutant Q299K) [Zhan 2014]
pH range in Escherichia coli: 7.5-8.5 [Kim 2004]
Storage in Escherichia coli: 4°C, or lyophilized and stored at -20°C, stable for at least 1 month [Patrick 1975]
Crystal structure in Escherichia coli: of the enzyme in its apoform [Manjasetty 2006]
Cloning in Escherichia coli: expression in Zymonomas mobilis [Deanda 1996]; expression in Escherichia coli [Kim 2004]; expression in Corynebacterium glutamicum [Kawaguchi 2008]; expression in Escherichia coli of the selenomethionine-substituted enzyme [Manjasetty 2006]; expressed in Escherichia coli ER2566 cells [Kim 2010b]; expressed in Escherichia coli BL21(DE3) cells [Wang 2013]
Purification in Escherichia coli: of the recombinant enzyme by Ni-NTA-agarose resin chromatography [Manjasetty 2006]
Application in Escherichia coli: additionally, tagatose can potentially be used as a prescription drug additive to mask unpleasant tastes, and as a sweetener in toothpaste, mouthwash, and cosmetics such as flavoured lipstick [Kim 2004]; nutrition (there has been industrial interest in the end product D-tagatose as a low-calorie sugar-substituting sweetener) [Kim 2004]; synthesis (expression of the Escherichia coli genes araA, araB, and araD encoding L-arabinose isomerase, L-ribulokinase, and L-ribulose-5-phosphate 4-epimerase, respectively, in Corynebacterium glutamicum under the control of a constitutive promoter. The recombinant strain is able to grow on mineral salts medium containing L-arabinose as the sole carbon and energy source. Under oxygen deprivation and with L-arabinose as the sole carbon and energy source, carbon flow of the recombinant strain is redirected to produce up to 40, 37, and 11%, respectively, of the theoretical yields of succinic, lactic, and acetic acids. Usinga sugar mixture containing 5% D-glucose and 1% L-arabinose under oxygen deprivation, cells metabolize L-arabinose at a constant rate, resulting in combined organic acids yield based on the amount of sugar mixture consumed after D-glucose depletion of 83% that is comparable to that before D-glucose depletion, 89%) [Kawaguchi 2008]; food industry (production of D-tagatose as a low-calorie sugar-substituting sweetener) [Manjasetty 2006]; synthesis (an Escherichia coli galactose kinase gene knockout strain, which contains the L-arabinose isomerase gene to isomerize D-galactose to D-tagatose, shows a higher conversion yield of tagatose because galactose is not metabolized by endogenous galactose kinase. In whole cells of the galactose kinase knockout strain, the isomerase-catalyzed reaction exhibits an equilibrium shift towards tagatose, producing a tagatose fraction of 68% at 37°C, whereas the purified L-arabinose isomerase gives a tagatose equilibriumfraction of 36%) [Kim 2008]; synthesis (coexpression of beta-D-galactosidase gene and L-arabinose isomerase mutant Q299K for synthesis of D-tagatose. Recombinant cells exhibit maximum D-tagatose producing activity at 34°C and pH 6.5 and in the presence of borate, 10 mM Fe2+, and 1 mM Mn2+. Cells can hydrolyze more than 95% lactose and convert 43% D-galactose into D-tagatose) [Zhan 2014]
Names used in Escherichia coli: AI [Kim 2004]; L-arabinose isomerase [Kim 2004, Manjasetty 2006]; D-galactose isomerase [Manjasetty 2006]; ECAI (Escherichia coli L-arabinose isomerase) [Manjasetty 2006]; L-arabinose aldose-ketose-isomerase [Manjasetty 2006]

Protein in Lactiplantibacillus plantarum: studied in [Heath 1958]; araA (Q88S84) [Kim 2004]; araA (A9J246) (NC8) [Chouayekh 2007]; araA (Q88S84) (SK-2) [Zhang 2007]
Natural substrates and products in Lactiplantibacillus plantarum: D-galactose -> D-tagatose [Kim 2004]
Substrates and products in Lactiplantibacillus plantarum: L-arabinose -> L-ribulose (r) [Heath 1958]; D-galactose -> D-tagatose [Chouayekh 2007, Zhang 2007]; L-arabinose -> L-ribulose [Chouayekh 2007, Zhang 2007]
Metals and ions in Lactiplantibacillus plantarum: Ca2+ (serves as catalyst) [Kim 2004]; Co2+ (required for maximal activity and stability) [Chouayekh 2007]; Cu2+ (inhibitory) [Chouayekh 2007, Zhang 2007]; Mn2+ (required for maximal activity and stability) [Chouayekh 2007]; Ag2+ (inhibitory) [Zhang 2007]; Ca2+ (activating) [Zhang 2007]; Fe2+ (activating) [Zhang 2007]; Fe3+ (activating) [Zhang 2007]; Hg2+ (inhibitory) [Zhang 2007]; Mn2+ (activating) [Zhang 2007]; Pb2+ (inhibitory) [Zhang 2007]
Inhibitors (-) in Lactiplantibacillus plantarum: Dulcitol (weak inhibitor) [Zhang 2007]; erythritol (weak inhibitor) [Zhang 2007]; L-arabitol (strong inhibitor) [Zhang 2007]; mannitol (weak inhibitor) [Zhang 2007]; xylitol (weak inhibitor) [Zhang 2007]
KM in Lactiplantibacillus plantarum: 18 mM for L-ribulose [Heath 1958]; 28 mM for L-arabinose [Heath 1958]; 43.4 mM for L-arabinose (at 60°C, pH 7.5) [Chouayekh 2007]; 119 mM for D-galactose [Zhang 2007]
Specific activity in Lactiplantibacillus plantarum: 4.35 µmol/min/mg [Heath 1958]; 263.4 µmol/min/mg (after purification to homogeneity) [Chouayekh 2007]; 253 µmol/min/mg (after purification to homogeneity) [Zhang 2007]
Subunits in Lactiplantibacillus plantarum: hexamer [Chouayekh 2007]
Molecular weight in Lactiplantibacillus plantarum: 55000 Da (SDS-PAGE) [Chouayekh 2007]; 59600 Da (SDS-PAGE) [Zhang 2007]
pH optimum in Lactiplantibacillus plantarum: 6.5-9 [Heath 1958]; 7.5-8.5 [Kim 2004]; 7.5 [Chouayekh 2007]; 7 [Zhang 2007]
pH range in Lactiplantibacillus plantarum: 6-9 [Chouayekh 2007]; 4.5-8.5 [Zhang 2007]
Temperature optimum in Lactiplantibacillus plantarum: 60 °C [Chouayekh 2007]; 50 °C [Zhang 2007]
Temperature range in Lactiplantibacillus plantarum: 50-65 °C [Chouayekh 2007]; 40-65 °C [Zhang 2007]
pH stability in Lactiplantibacillus plantarum: 5-7.5 (at 25°C for 50 min) [Chouayekh 2007]; 5 (for 24 h) [Chouayekh 2007]; 4.5-8.5 (1 h) [Zhang 2007]
Thermal stability in Lactiplantibacillus plantarum: 70 °C (stable for 2 h in the presence of Mn2+ and Co2+) [Chouayekh 2007]; 50 °C (2 h) [Zhang 2007]
Cloning in Lactiplantibacillus plantarum: expression in Escherichia coli [Chouayekh 2007]
Purification in Lactiplantibacillus plantarum: of the recombinant wild type and mutant enzymes [Chouayekh 2007]; 40-80% ammoniumsulfate precipitation yielded 80% of the total activity [Zhang 2007]
Application in Lactiplantibacillus plantarum: additionally, tagatose can potentially be used as a prescription drug additive to mask unpleasant tastes, and as a sweetener in toothpaste, mouthwash, and cosmetics such as flavoured lipstick [Kim 2004]; nutrition (there has been industrial interest in the end product D-tagatose as a low-calorie sugar-substituting sweetener) [Kim 2004]; food industry (production of D-tagatose as a low-calorie sugar-substituting sweetener) [Chouayekh 2007, Zhang 2007]
Names used in Lactiplantibacillus plantarum: AI [Kim 2004]; L-arabinose isomerase [Kim 2004, Chouayekh 2007, Zhang 2007]; D-galactose isomerase [Chouayekh 2007, Zhang 2007]; L-AI NC8 [Chouayekh 2007]; L-arabinose aldose-ketose-isomerase [Chouayekh 2007, Zhang 2007]

Protein in Alicyclobacillus hesperidum: J9E728 [Fan 2015]
Substrates and products in Alicyclobacillus hesperidum: D-galactose -> D-tagatose [Fan 2015]; L-arabinose -> L-ribulose [Fan 2015]
Metals and ions in Alicyclobacillus hesperidum: Co2+ (3fold increase in activity, assay in presence of 0.5 mM) [Fan 2015]; Mn2+ (3fold increase in activity, assay in presence of 1 mM) [Fan 2015]
KM in Alicyclobacillus hesperidum: 34.2 mM for L-arabinose (mutant D478A, pH 7.0, 65°C) [Fan 2015]; 41.4 mM for D-galactose (mutant D478Q, pH 7.0, 65°C) [Fan 2015]; 54.7 mM for D-galactose (wild-type, pH 7.0, 65°C) [Fan 2015]; 55 mM for L-arabinose (mutant D478K, pH 7.0, 65°C) [Fan 2015]; 56 mM for L-arabinose (mutant D478R, pH 7.0, 65°C) [Fan 2015]; 56.3 mM for L-arabinose (mutant D478N, pH 7.0, 65°C) [Fan 2015]; 60.7 mM for D-galactose (mutant D478R, pH 7.0, 65°C) [Fan 2015]; 66 mM for D-galactose (mutant D478N, pH 7.0, 65°C) [Fan 2015]; 75.4 mM for D-galactose (mutant D478K, pH 7.0, 65°C) [Fan 2015]; 83.2 mM for D-galactose (mutant D478A, pH 7.0, 65°C) [Fan 2015]; 94.2 mM for L-arabinose (mutant D478Q, pH 7.0, 65°C) [Fan 2015]; 105.2 mM for L-arabinose (wild-type, pH 7.0, 65°C) [Fan 2015]
kcat in Alicyclobacillus hesperidum: 0.98 s-1 for D-galactose (mutant D478Q, pH 7.0, 65°C) [Fan 2015]; 1.13 s-1 for D-galactose (wild-type, pH 7.0, 65°C) [Fan 2015]; 1.26 s-1 for D-galactose (mutant D478R, pH 7.0, 65°C) [Fan 2015]; 1.36 s-1 for D-galactose (mutant D478K, pH 7.0, 65°C) [Fan 2015]; 1.58 s-1 for D-galactose (mutant D478A, pH 7.0, 65°C) [Fan 2015]; 1.65 s-1 for D-galactose (mutant D478N, pH 7.0, 65°C) [Fan 2015]; 71.8 s-1 for L-arabinose (wild-type, pH 7.0, 65°C) [Fan 2015]; 72.9 s-1 for L-arabinose (mutant D478R, pH 7.0, 65°C) [Fan 2015]; 85 s-1 for L-arabinose (mutant D478A, pH 7.0, 65°C) [Fan 2015]; 99.6 s-1 for L-arabinose (mutant D478K, pH 7.0, 65°C) [Fan 2015]; 105 s-1 for L-arabinose (mutant D478Q, pH 7.0, 65°C) [Fan 2015]; 110 s-1 for L-arabinose (mutant D478N, pH 7.0, 65°C) [Fan 2015]
kcat/KM in Alicyclobacillus hesperidum: 0.018 mM-1 s-1 for D-galactose (mutant D478K, pH 7.0, 65°C) [Fan 2015]; 0.019 mM-1 s-1 for D-galactose (mutant D478A, pH 7.0, 65°C) [Fan 2015]; 0.02 mM-1 s-1 for D-galactose (wild-type, pH 7.0, 65°C) [Fan 2015]; 0.021 mM-1 s-1 for D-galactose (mutant D478R, pH 7.0, 65°C) [Fan 2015]; 0.024 mM-1 s-1 for D-galactose (mutant D478Q, pH 7.0, 65°C) [Fan 2015]; 0.025 mM-1 s-1 for D-galactose (mutant D478N, pH 7.0, 65°C) [Fan 2015]; 0.68 mM-1 s-1 for L-arabinose (wild-type, pH 7.0, 65°C) [Fan 2015]; 1.12 mM-1 s-1 for L-arabinose (mutant D478Q, pH 7.0, 65°C) [Fan 2015]; 1.3 mM-1 s-1 for L-arabinose (mutant D478R, pH 7.0, 65°C) [Fan 2015]; 1.81 mM-1 s-1 for L-arabinose (mutant D478K, pH 7.0, 65°C) [Fan 2015]; 1.95 mM-1 s-1 for L-arabinose (mutant D478N, pH 7.0, 65°C) [Fan 2015]; 2.48 mM-1 s-1 for L-arabinose (mutant D478A, pH 7.0, 65°C) [Fan 2015]
Specific activity in Alicyclobacillus hesperidum: 0.33 µmol/min/mg (substrate D-galactose, mutant D478R, pH 7.0, 65°C) [Fan 2015]; 0.52 µmol/min/mg (substrate D-galactose, wild-type, pH 7.0, 65°C) [Fan 2015]; 0.73 µmol/min/mg (substrate D-galactose, mutant D478A, pH 7.0, 65°C) [Fan 2015]; 0.75 µmol/min/mg (substrate D-galactose, mutant D478N, pH 7.0, 65°C) [Fan 2015]; 0.76 µmol/min/mg (substrate D-galactose, mutant D478K, pH 7.0, 65°C) [Fan 2015]; 0.81 µmol/min/mg (substrate D-galactose, mutant D478Q, pH 7.0, 65°C) [Fan 2015]
Variants in Alicyclobacillus hesperidum: D478A (mutant retains more than 80 % of the maximum relative activity of the wild-type at 75°C) [Fan 2015]; D478K (mutant displays a decreased optimum pH value) [Fan 2015]; D478N (mutant shows increased activity for D-galactose isomerization and retains more than 80 % of the maximum relative activity of the wild-type at 75°C. Mutant displays a decreased optimum pH value) [Fan 2015]; D478Q (mutant shows increased activity for D-galactose isomerization and retains more than 80 % of the maximum relative activity of the wild-type at 75°C and displays a decreased optimum pH value) [Fan 2015]; D478R (mutant displays a decreased optimum pH value) [Fan 2015]
pH optimum in Alicyclobacillus hesperidum: 6-6.5 (mutants D478R, D478N) [Fan 2015]; 7 (wild-type and mutant D478A) [Fan 2015]
Temperature optimum in Alicyclobacillus hesperidum: 70 °C (wild-type) [Fan 2015]
Cloning in Alicyclobacillus hesperidum: expression in Escherichia coli [Fan 2015]

Protein in Thermotoga maritima: studied in [Lee 2004, Jorgensen 2004, Hong 2011]; araA (Q9WYB3) [Kim 2004]
Natural substrates and products in Thermotoga maritima: D-galactose -> D-tagatose [Jorgensen 2004, Kim 2004]; L-arabinose -> L-ribulose [Hong 2011]
Substrates and products in Thermotoga maritima: D-galactose -> D-tagatose (56% conversion after 6 h at 80°C) [Lee 2004]; L-arabinose -> L-ribulose (70% conversion to L-ribulose in 6 h at 80°C) [Lee 2004]
Metals and ions in Thermotoga maritima: Ca2+ (poor activator) [Lee 2004]; Co2+ (Mn2+ or Co2+ required, about 1 mM Co2+ restores activity of dialyzed enzyme) [Lee 2004]; Fe2+ (poor activator) [Lee 2004]; Mg2+ (poor activator) [Lee 2004]; Mn2+ (Mn2+ or Co2+ required, about 5 mM Mn2+ restores activity of dialyzed enzyme) [Lee 2004]; Ni2+ (poor activator) [Lee 2004]; Co2+ (preferred cofactor) [Jorgensen 2004]; Ca2+ (serves as catalyst) [Kim 2004]; Mn2+ (the enzyme is not metal-dependent for catalytic activity but Mn2+ significantly (3fold) enhances the activity of its apo enzyme and increases thermostability) [Hong 2011]
KM in Thermotoga maritima: 31 mM for L-arabinose (pH 7.5, 90°C) [Lee 2004]; 60 mM for D-galactose (pH 7.5, 90°C) [Lee 2004]; 5.2 mM for L-arabinose (in the presence of 0.8 mM Mn2+, at pH 7.5 and 60°C) [Hong 2011]; 10.4 mM for L-arabinose (in the presence of 0.6 mM Mn2+, at pH 7.5 and 60°C) [Hong 2011]; 11 mM for L-arabinose (in the presence of 0.2 mM Mn2+, at pH 7.5 and 60°C) [Hong 2011]; 15.4 mM for L-arabinose (in the presence of 0.4 mM Mn2+, at pH 7.5 and 60°C) [Hong 2011]; 25.8 mM for L-arabinose (in the presence of 0.1 mM Mn2+, at pH 7.5 and 60°C) [Hong 2011]
Specific activity in Thermotoga maritima: 4 µmol/min/mg (after purification to homogeneity) [Jorgensen 2004]; 2.5 µmol/min/mg (purified enzyme, in the absence of Mn2+, at pH 7.5 and 60°C) [Hong 2011]; 7.8 µmol/min/mg (purified enzyme, in the presence of 1 mM Mn2+, at pH 7.5 and 60°C) [Hong 2011]
Subunits in Thermotoga maritima: tetramer (4 * 57000, SDS-PAGE) [Lee 2004]; tetramer (4 * 56658, calculation from nucleotide sequence) [Lee 2004]; tetramer (4 * 55000, SDS-PAGE, gel filtration) [Jorgensen 2004]; x * 57000, SDS-PAGE [Hong 2011]
Molecular weight in Thermotoga maritima: 56658 Da (4 * 56658, calculation from nucleotide sequence) [Lee 2004]; 57000 Da (4 * 57000, SDS-PAGE) [Lee 2004]; 230000 Da (gel filtration) [Lee 2004]; 55000 Da (monomer, SDS-PAGE) [Jorgensen 2004]; 212000 Da (gel filtration) [Jorgensen 2004]; 57000 Da (x * 57000, SDS-PAGE) [Hong 2011]
pH optimum in Thermotoga maritima: 7.5 (90°C, in presence of 1 mM Co2+ and 5 mM Mn2+) [Lee 2004]; 7.5-8.5 [Kim 2004]
Temperature optimum in Thermotoga maritima: 85 °C (in absence of metal ions) [Lee 2004]; 90 °C (in presence of metal ions) [Lee 2004]; 70 °C [Hong 2011]
pI in Thermotoga maritima: 5.7 (isoelectric focusing, pH-gradient: pH 3.0-10.0) [Lee 2004]
Thermal stability in Thermotoga maritima: more thermostable in presence of Mn2+ and/or Co2+ than in absence [Lee 2004]; 80 °C (240 min, incubation in presence of Mn2+ or Co2+ causes little loss of activity, apoenzyme is very unstable in absence of metal ions) [Lee 2004]; 90 °C (half-life in presence of 5 mM Mn2+: 185 min) [Lee 2004]
Cloning in Thermotoga maritima: overexpression in Escherichia coli as a fusion protein containing a C-terminal hexahistidine sequence [Lee 2004]; expression in Escherichia coli [Jorgensen 2004]; expressed in Escherichia coli BL21(DE3) cells [Hong 2011]
Purification in Thermotoga maritima: recombinant enzyme purified from Escherichia coli [Jorgensen 2004]; Hiprep 16/10 Q-XL column chromatography, phenyl-Sepharose column chromatography, Mono Q HR 5/5 column chromatography, and Superdex 200 gel filtration [Hong 2011]
Application in Thermotoga maritima: nutrition (the enzyme may be a good model for analysis of metal-mediated thermostabilization and for industrial application in the production of D-tagatose as a novel sweetener) [Lee 2004]; additionally, tagatose can potentially be used as a prescription drug additive to mask unpleasant tastes, and as a sweetener in toothpaste, mouthwash, and cosmetics such as flavoured lipstick [Kim 2004]; nutrition (there has been industrial interest in the end product D-tagatose as a low-calorie sugar-substituting sweetener) [Kim 2004]; food industry (hyperthermophilic L-arabinose isomerase is useful in the commercial production of D-tagatose as a low-calorie bulk sweetener) [Hong 2011]
Names used in Thermotoga maritima: AI [Lee 2004, Kim 2004]; L-arabinose isomerase [Jorgensen 2004, Kim 2004]

Protein in Halalkalibacterium halodurans: studied in [Lee 2005a, Lee 2005b]; araA (Q9KBQ2) [Kim 2004]
Natural substrates and products in Halalkalibacterium halodurans: D-galactose -> D-tagatose [Lee 2005a, Kim 2004]; L-arabinose -> L-ribulose [Lee 2005a, Lee 2005b]; D-galactose -> D-tagatose (at elevated temperatures, not dependent on divalent metal ions) [Lee 2005b]
Metals and ions in Halalkalibacterium halodurans: Ca2+ (serves as catalyst) [Kim 2004]; Mn2+ (approximately 0.06 eqiuvalents of Mn2+/subunit) [Lee 2005b]; the conversion of D-galactose into D-tagatose is not dependent on divalent metal ions [Lee 2005b]
KM in Halalkalibacterium halodurans: 38.2 mM for L-arabinose (wild-type at pH 6 and 50°C) [Lee 2005a]; 39.7 mM for L-arabinose (wild-type at pH 7 and 50°C) [Lee 2005a]; 43.7 mM for L-arabinose (mutant E268K at pH 7 and 50°C) [Lee 2005a]; 43.8 mM for L-arabinose (wild-type at pH 8 and 50°C) [Lee 2005a]; 46 mM for L-arabinose (mutant E268K at pH 8 and 50°C) [Lee 2005a]; 56.1 mM for L-arabinose (mutant E268K at pH 6 and 50°C) [Lee 2005a]; 36 mM for L-arabinose [Lee 2005b]; 167 mM for D-galactose [Lee 2005b]
kcat in Halalkalibacterium halodurans: 15.88 s-1 for L-arabinose (wild-type at pH 6 and 50°C) [Lee 2005a]; 23.65 s-1 for L-arabinose (wild-type at pH 7 and 50°C) [Lee 2005a]; 24.11 s-1 for L-arabinose (mutant E268K at pH 6 and 50°C) [Lee 2005a]; 29.63 s-1 for L-arabinose (mutant E268K at pH 8 and 50°C) [Lee 2005a]; 31.03 s-1 for L-arabinose (wild-type at pH 8 and 50°C) [Lee 2005a]; 32.93 s-1 for L-arabinose (mutant E268K at pH 7 and 50°C) [Lee 2005a]; 1.2 s-1 for D-galactose [Lee 2005b]; 31 s-1 for L-arabinose [Lee 2005b]
Specific activity in Halalkalibacterium halodurans: 17 µmol/min/mg (wild-type with L-arabinose as substrate at pH 6 and 50°C) [Lee 2005a]; 25.3 µmol/min/mg (wild-type with L-arabinose as substrate at pH 7 and 50°C) [Lee 2005a]; 25.8 µmol/min/mg (mutant E268K with L-arabinose as substrate at pH 6 and 50°C) [Lee 2005a]; 31.7 µmol/min/mg (mutant E268K with L-arabinose as substrate at pH 8 and 50°C) [Lee 2005a]; 33.2 µmol/min/mg (wild-type with L-arabinose as substrate at pH 8 and 50°C) [Lee 2005a]; 35.3 µmol/min/mg (mutant E268K with L-arabinose as substrate at pH 7 and 50°C) [Lee 2005a]; 1.3 µmol/min/mg (with D-galactose as substrate) [Lee 2005b]; 33.1 µmol/min/mg (with L-arabinose as substrate) [Lee 2005b]
Variants in Halalkalibacterium halodurans: E268K (pH optimum shifts from pH 8 to 7) [Lee 2005a]
Subunits in Halalkalibacterium halodurans: tetramer (4 * 57000, SDS-PAGE, gel filtration) [Lee 2005b]
Molecular weight in Halalkalibacterium halodurans: 56320 Da (monomer, calculated from amino acid sequence) [Lee 2005b]; 57000 Da (monomer, SDS-PAGE) [Lee 2005b]; 112000 Da (native gradient gel electrophoresis, weak band (dimer)) [Lee 2005b]; 224000 Da (native gradient gel electrophoresis) [Lee 2005b]; 225000 Da (gel filtration) [Lee 2005b]
pH optimum in Halalkalibacterium halodurans: 7 (mutant E268K) [Lee 2005a]; 7.5-8 (wild-type) [Lee 2005a]; 7.5-8.5 [Kim 2004]; 8 (at 50°C and in the presence of 1 mM Mn2+) [Lee 2005b]
pH range in Halalkalibacterium halodurans: 6-10 [Lee 2005b]
Temperature optimum in Halalkalibacterium halodurans: 50 °C [Lee 2005a, Lee 2005b]
pI in Halalkalibacterium halodurans: 5.8 [Lee 2005b]
Thermal stability in Halalkalibacterium halodurans: Tm is 65-67°C, unaffected by the presence of metal ions [Lee 2005b]; 70 °C (half life: 20 min) [Lee 2005b]
Cloning in Halalkalibacterium halodurans: expression in Escherichia coli [Lee 2005a, Lee 2005b]
Purification in Halalkalibacterium halodurans: recombinant enzyme, to homogeneity [Lee 2005b]
Application in Halalkalibacterium halodurans: additionally, tagatose can potentially be used as a prescription drug additive to mask unpleasant tastes, and as a sweetener in toothpaste, mouthwash, and cosmetics such as flavoured lipstick [Kim 2004]; nutrition (there has been industrial interest in the end product D-tagatose as a low-calorie sugar-substituting sweetener) [Kim 2004]
Names used in Halalkalibacterium halodurans: AI [Lee 2005a, Kim 2004, Lee 2005b]; L-arabinose isomerase [Lee 2005a, Kim 2004, Lee 2005b]

Protein in Alicyclobacillus acidocaldarius: araA (Q2VMT2) [Lee 2005a]; studied in [Lee 2012]
Natural substrates and products in Alicyclobacillus acidocaldarius: D-galactose -> D-tagatose [Lee 2005a]; L-arabinose -> L-ribulose [Lee 2005a, Lee 2012]
Metals and ions in Alicyclobacillus acidocaldarius: Co2+ (1 mM required for activity) [Lee 2005a]; Mg2+ (1 mM required for activity) [Lee 2005a]; Mn2+ (1 mM required for activity) [Lee 2005a]
Inhibitors (-) in Alicyclobacillus acidocaldarius: EDTA (1 mM inhibits activity completely) [Lee 2005a]
KM in Alicyclobacillus acidocaldarius: 46.2 mM for L-arabinose (wild-type at pH 7 and 65°C) [Lee 2005a]; 47.5 mM for L-arabinose (wild-type at pH 8 and 65°C) [Lee 2005a]; 48 mM for L-arabinose (wild-type at pH 6 and 65°C) [Lee 2005a]; 52.5 mM for L-arabinose (mutant K269E at pH 8 and 65°C) [Lee 2005a]; 53.8 mM for L-arabinose (mutant K269E at pH 7 and 65°C) [Lee 2005a]; 57.9 mM for L-arabinose (mutant K269E at pH 6 and 65°C) [Lee 2005a]; 129 mM for D-galactose (wild-type at pH 6 and 65°C) [Lee 2005a]
kcat in Alicyclobacillus acidocaldarius: 19.62 s-1 for L-arabinose (mutant K269E at pH 6 and 65°C) [Lee 2005a]; 24.97 s-1 for L-arabinose (wild-type at pH 8 and 65°C) [Lee 2005a]; 25.8 s-1 for L-arabinose (mutant K269E at pH 8 and 65°C) [Lee 2005a]; 28.55 s-1 for L-arabinose (wild-type at pH 7 and 65°C) [Lee 2005a]; 33.15 s-1 for L-arabinose (wild-type at pH 6 and 65°C) [Lee 2005a]; 37.2 s-1 for L-arabinose (mutant K269E at pH 7 and 65°C) [Lee 2005a]
Specific activity in Alicyclobacillus acidocaldarius: 7.5 µmol/min/mg (wild-type with D-galactose as substrate at pH 6 and 65°C) [Lee 2005a]; 21 µmol/min/mg (mutant K269E with L-arabinose as substrate at pH 6 and 65°C) [Lee 2005a]; 26.8 µmol/min/mg (wild-type with L-arabinose as substrate at pH 8 and 65°C) [Lee 2005a]; 27.6 µmol/min/mg (mutant K269E with L-arabinose as substrate at pH 8 and 65°C) [Lee 2005a]; 30.6 µmol/min/mg (wild-type with L-arabinose as substrate at pH 7 and 65°C) [Lee 2005a]; 35.5 µmol/min/mg (wild-type with L-arabinose as substrate at pH 6 and 65°C) [Lee 2005a]; 39.9 µmol/min/mg (mutant K269E with L-arabinose as substrate at pH 7 and 65°C) [Lee 2005a]
Variants in Alicyclobacillus acidocaldarius: K269E (pH optimum shifts from pH 6 to 7) [Lee 2005a]; M33R (the mutant has the pH optimum of stability shifted upward from acidic to basic pH) [Lee 2012]; Q202R (the mutant has the pH optimum of stability shifted upward from acidic to basic pH) [Lee 2012]; V50R (the mutant has the pH optimum of stability shifted upward from acidic to basic pH) [Lee 2012]; Y218R (the mutant has the pH optimum of stability shifted upward from acidic to basic pH) [Lee 2012]
Subunits in Alicyclobacillus acidocaldarius: tetramer (alpha4, 4 * 57000, SDS-PAGE, gel filtration) [Lee 2005a]
Molecular weight in Alicyclobacillus acidocaldarius: 56040 Da (monomer, calculated from amino acid sequence) [Lee 2005a]; 57000 Da (monomer, SDS-PAGE) [Lee 2005a]; 224000 Da (gel filtration) [Lee 2005a]
pH optimum in Alicyclobacillus acidocaldarius: 6-6.5 (wild-type) [Lee 2005a]; 7 (mutant K269E) [Lee 2005a]; 6-6.5 [Lee 2012]
pH range in Alicyclobacillus acidocaldarius: 5.2-8 (more than 50% of the maximal activity) [Lee 2005a]
Temperature optimum in Alicyclobacillus acidocaldarius: 65 °C [Lee 2005a]
pI in Alicyclobacillus acidocaldarius: 5 (isoelectric focusing) [Lee 2005a]; 5.51 (calculated) [Lee 2005a]
pH stability in Alicyclobacillus acidocaldarius: 5 (half-life: about 10 h) [Lee 2005a]; 6 (AI retains its original activity even after 48 h incubation) [Lee 2005a]; 5-9 (the wild type enzyme shows half-lifes of activity of 14, 90 and 64.4 h at pH 5.0, 7.0, and 9.0, respectively) [Lee 2012]
Cloning in Alicyclobacillus acidocaldarius: expression in Escherichia coli [Lee 2005a]
Purification in Alicyclobacillus acidocaldarius: recombinant enzyme is purified to homogeneity by heat treatment, ion-exchange chromatography, and gel filtration [Lee 2005a]
Names used in Alicyclobacillus acidocaldarius: AI [Lee 2005a]; L-arabinose isomerase [Lee 2005a]

References:
[Sa-Nogueira 1997] Sa-Nogueira, I.; Nogueira, T.V.; Soares, S.; de Lencastre, H. The Bacillus subtilis L-arabinose (ara) operon: nucleotide sequence, genetic organization and expression (1997), Microbiology, 143, 957-969.
[Heath 1958] Heath, E.C.; Horecker, B.L.; Smyrniotis, P.Z.; Takagi, Y. Pentose fermentation by Lactobacillus plantarum. II. L-Arabinose isomerase (1958), J. Biol. Chem., 231, 1031-1037.
[Pauley 1972] Pauley, J.; Power, J.; Irr, J. L-Arabinose isomerase formation in a conditional mutant of gene araA of Escherichia coli B/r (1972), J. Bacteriol., 112, 1247-1253.
[Patrick 1975] Patrick, J.; Lee, N. L-Arabinose isomerase (1975), Methods Enzymol., 41B, 453-458.
[Wallace 1978] Wallace, L.J.; Eiserling, F.A.; Wilcox, G. The shape of L-arabinose isomerase from Escherichia coli (1978), J. Biol. Chem., 253, 3717-3720.
[Deanda 1996] Deanda, K.; Zhang, M.; Eddy, C.; Picataggio, S. Development of an arabinose-fermenting Zymomonas mobilis strain by metabolic pathway engineering (1996), Appl. Environ. Microbiol., 62, 4465-4470.
[Banerjee 1995] Banerjee, S.; Anderson, F.; Farber, G.K. The evolution of sugar isomerases (1995), Protein Eng., 8, 1189-1195.
[Lee 2004] Lee, D.W.; Jang, H.J.; Choe, E.A.; Kim, B.C.; Lee, S.J.; Kim, S.B.; Hong, Y.H.; Pyun, Y.R. Characterization of a thermostable L-arabinose (D-galactose) isomerase from the hyperthermophilic eubacterium Thermotoga maritima (2004), Appl. Environ. Microbiol., 70, 1397-1404.
[Lee 2005a] Lee, S.J.; Lee, D.W.; Choe, E.A.; Hong, Y.H.; Kim, S.B.; Kim, B.C.; Pyun, Y.R. Characterization of a thermoacidophilic L-arabinose isomerase from Alicyclobacillus acidocaldarius: role of Lys-269 in pH optimum (2005), Appl. Environ. Microbiol., 71, 7888-7896.
[Jorgensen 2004] Jorgensen, F.; Hansen, O.C.; Stougaard, P. Enzymatic conversion of D-galactose to D-tagatose: heterologous expression and characterisation of a thermostable L-arabinose isomerase from Thermoanaerobacter mathranii (2004), Appl. Microbiol. Biotechnol., 64, 816-822.
[Kim 2004] Kim, P. Current studies on biological tagatose production using L-arabinose isomerase: a review and future perspective (2004), Appl. Microbiol. Biotechnol., 65, 243-249.
[Lee 2005b] Lee, D.W.; Choe, E.A.; Kim, S.B.; Eom, S.H.; Hong, Y.H.; Lee, S.J.; Lee, H.S.; Lee, D.Y.; Pyun, Y.R. Distinct metal dependence for catalytic and structural functions in the L-arabinose isomerases from the mesophilic Bacillus halodurans and the thermophilic Geobacillus stearothermophilus (2005), Arch. Biochem. Biophys., 434, 333-343.
[Kawaguchi 2008] Kawaguchi, H.; Sasaki, M.; Vertes, A.A.; Inui, M.; Yukawa, H. Engineering of an L-arabinose metabolic pathway in Corynebacterium glutamicum (2008), Appl. Microbiol. Biotechnol., 77, 1053-1062.
[Chouayekh 2007] Chouayekh, H.; Bejar, W.; Rhimi, M.; Jelleli, K.; Mseddi, M.; Bejar, S. Characterization of an l-arabinose isomerase from the Lactobacillus plantarum NC8 strain showing pronounced stability at acidic pH (2007), FEMS Microbiol. Lett., 277, 260-267.
[Manjasetty 2006] Manjasetty, B.A.; Chance, M.R. Crystal structure of Escherichia coli L-arabinose isomerase (ECAI), the putative target of biological tagatose production (2006), J. Mol. Biol., 360, 297-309.
[Zhang 2007] Zhang, H.; Jiang, B.; Pan, B. Purification and characterization of L-arabinose isomerase from Lactobacillus plantarum producing D-tagatose (2007), World J. Microbiol. Biotechnol., 23, 641-646.
[Kim 2008] Kim, J.H.; Lim, B.C.; Yeom, S.J.; Kim, Y.S.; Kim, H.J.; Lee, J.K.; Lee, S.H.; Kim, S.W.; Oh, D.K. Differential selectivity of the Escherichia coli cell membrane shifts the equilibrium for the enzyme-catalyzed isomerization of galactose to tagatose (2008), Appl. Environ. Microbiol., 74, 2307-2313.
[Kim 2010b] Kim, H.; Uhm, T.; Kim, S.; Kim, P. Escherichia coli arabinose isomerase and Staphylococcus aureus tagatose-6-phosphate isomerase: Which is a better template for directed evolution of non-natural substrate isomerization? (2010), J. Microbiol. Biotechnol., 20, 1018-1021.
[Lee 2012] Lee, S.J.; Lee, S.J.; Lee, Y.J.; Kim, S.B.; Kim, S.K.; Lee, D.W. Homologous alkalophilic and acidophilic L-arabinose isomerases reveal region-specific contributions to the pH dependence of activity and stability (2012), Appl. Environ. Microbiol., 78, 8813-8816.
[Hong 2011] Hong, Y.H.; Lee, D.W.; Pyun, Y.R.; Lee, S.H. Creation of metal-independent hyperthermophilic L-arabinose isomerase by homologous recombination (2011), J. Agric. Food Chem., 59, 12939-12947.
[Wang 2013] Wang, Y.; Luo, X.; Li, X.; Zhang, T. Production of D-tagatose with recombinant Escherichia coli strain secreting beta-galactosidase and L-arabinose isomerase from E. coli K-12 (2013), J. Pure Appl. Microbiol., 7, 1497-1504.
[Fan 2015] Fan, C.; Xu, W.; Zhang, T.; Zhou, L.; Jiang, B.; Mu, W. Engineering of Alicyclobacillus hesperidum L-arabinose isomerase for improved catalytic activity and reduced pH optimum using random and site-directed mutagenesis (2015), Appl. Biochem. Biotechnol., 177, 1480-1492 .
[Zhan 2014] Zhan, Y.; Xu, Z.; Li, S.; Liu, X.; Xu, L.; Feng, X.; Xu, H. Coexpression of ?-D-galactosidase and L-arabinose isomerase in the production of D-tagatose a functional sweetener (2014), J. Agric. Food Chem., 62, 2412-2417 .